Organism: Pasteurellales
Source: RegPrecise 3
Regulator type: RNA regulatory element
Genomes: Haemophilus influenzae Rd KW20 (9 genes); Mannheimia succiniciproducens MBEL55E (4 genes); Pasteurella multocida subsp. multocida str. Pm70 (12 genes); Actinobacillus succinogenes 130Z (7 genes); Actinobacillus pleuropneumoniae serovar 7 str. AP76 (10 genes); Haemophilus parasuis SH0165 (1 genes); Aggregatibacter aphrophilus NJ8700 (5 genes)

Regulated gene orthologs, most conserved first:
- hisG (ATP phosphoribosyltransferase (EC 2.4.2.17)): 6 of 7 genomes (HI0468, MS1893, PM1195, Asuc_0630, APP7_2106, NT05HA_1777)
- hisD (Histidinol dehydrogenase (EC 1.1.1.23)): 6 of 7 genomes (HI0469, MS1892, PM1198, Asuc_0631, APP7_2107, NT05HA_1776)
- hisC (Histidinol-phosphate aminotransferase (EC 2.6.1.9)): 6 of 7 genomes (HI0470, MS1891, PM1199, Asuc_0633, APP7_2108, NT05HA_1775)
- hisB (Histidinol-phosphatase (EC 3.1.3.15) / Imidazoleglycerol-phosphate dehydratase (EC 4.2.1.19)): 6 of 7 genomes (HI0471, MS1890, PM1200, Asuc_0634, APP7_2110, NT05HA_1774)
- hisH (Imidazole glycerol phosphate synthase amidotransferase subunit (EC 2.4.2.-)): 4 of 7 genomes (HI0472, PM1202, Asuc_0636, APP7_2112)
- yuiF (Histidine permease YuiF): 3 of 7 genomes (HI0325, HAPS_0311, NT05HA_1368)
- hisA (Phosphoribosylformimino-5-aminoimidazole carboxamide ribotide isomerase (EC 5.3.1.16)): 3 of 7 genomes (HI0473, PM1203, APP7_2113)
- hisF (Imidazole glycerol phosphate synthase cyclase subunit (EC 4.1.3.-)): 3 of 7 genomes (HI0474, PM1204, APP7_2114)
- hisI (Phosphoribosyl-AMP cyclohydrolase (EC 3.5.4.19) / Phosphoribosyl-ATP pyrophosphatase (EC 3.6.1.31)): 3 of 7 genomes (HI0475, PM1206, APP7_2115)
- vatB (VatB): 1 of 7 genomes (PM1197)
- NT05HA_1771 (Transposase IS200-like protein): 1 of 7 genomes (APP7_2109)

Regulog: His_leader - Pasteurellales
Biological process: Histidine biosynthesis
Regulator family: RF00514
